# mmu-miR-1949

Organism: Mus musculus
Source: miRTarBase
Content: experimentally tested microRNA to target interactions; genes are those of the organism named

Weak evidence from HITS-CLIP, PMID 21258322 (3):
- Gm7609 (predicted pseudogene 7609)
- Nkain3 (Na+/K+ transporting ATPase interacting 3)
- Zfp970 (zinc finger protein 970)

Weak evidence from HITS-CLIP, PMID 23142080 (1):
- Prlr (prolactin receptor)

Weak evidence from HITS-CLIP, PMID 23597149 (1):
- Zfp329 (zinc finger protein 329)

Weak evidence from HITS-CLIP, PMID 25083871 (11):
- Coa5 (cytochrome C oxidase assembly factor 5)
- Tfcp2l1 (transcription factor CP2-like 1)
- Nol4 (nucleolar protein 4)
- Trmt11 (tRNA methyltransferase 11)
- Cox15 (cytochrome c oxidase assembly protein 15)
- Lamc1 (laminin, gamma 1)
- Ddx17 (DEAD box helicase 17)
- Ybey (ybeY metallopeptidase)
- Slc38a1 (solute carrier family 38, member 1)
- Rbms3 (RNA binding motif, single stranded interacting protein)
- Zcchc8 (zinc finger, CCHC domain containing 8)
